EC 4.2.1.137: sporulenol synthase

Reaction catalysed:
- sporulenol = (R)-tetraprenyl-beta-curcumene + H2O
Comments:
- The reaction occurs in the reverse direction.
- Isolated from Bacillus subtilis.
- Similar sesquarterpenoids are present in a number of Bacillus species.
Class: Lyases (EC 4.-.-.-) > Carbon-oxygen lyases (EC 4.2.-.-) > Hydro-lyases (EC 4.2.1.-)
Rhea reactions: sporulenol = (R)-tetraprenyl-beta-curcumene + H2O (RHEA:34255)
Pathways recorded on its proteins:
- Secondary metabolite biosynthesis; hopanoid biosynthesis (1)

Swiss-Prot proteins (1 in 1 organisms):
- Bacillus subtilis (strain 168): sqhC (Q796C3)
